MNXR171294: reaction in the MetaNetX namespace

Reaction: AH2 (MNXM1105763) + 1'-hydroxy-demethylspheroidene (MNXM65412) = 1,1'-dihydroxy-1,1',2,2'-tetrahydroneurosporene (MNXM13812) + A (MNXM35)
Not balanced or not checked.
Compounds:
- AH2 (MNXM1105763; chebi:17499), H4*, charge 0, SMILES [H][*]([H])([H])[H]
- 1'-hydroxy-demethylspheroidene (MNXM65412; chebi:143013), C40H60O2, charge 0, SMILES CC(/C=C/C=C(C)/C=C/C=C(C)/C=C/CC(C)(C)O)=C\C=C\C=C(C)\C=C\C=C(/C)CC/C=C(\C)CCCC(C)(C)O
- 1,1'-dihydroxy-1,1',2,2'-tetrahydroneurosporene (MNXM13812; chebi:138076), C40H62O2, charge 0, SMILES CC(/C=C/C=C(C)/C=C/C=C(\C)CCCC(C)(C)O)=C\C=C\C=C(C)\C=C\C=C(/C)CC/C=C(\C)CCCC(C)(C)O
- A (MNXM35; chebi:13193), H4*, charge 0, SMILES [H][*]([H])([H])[H]

The same reaction in each source database:
- Rhea 59340: 1,1'-dihydroxy-1,1',2,2'-tetrahydroneurosporene + A = 1'-hydroxy-demethylspheroidene + AH2
